Pathway figure: Proposed model for the profibrotic regulation of GLUT1 expression by TGFB
Paper: Profibrotic up-regulation of glucose transporter 1 by TGF-β involves activation of MEK and mammalian target of rapamycin complex 2 pathways. Mahefatiana Andrianifahanana, et al. FASEB J. 2016 Nov;30(11):3733-3744. PMC5067255, F7
Automatic matches of the figure's words to Homo sapiens gene names (unchecked): SMAD2, SMAD3, PAK2

Caption: Proposed model for the profibrotic regulation of GLUT1 expression by TGF-β. This model incorporates the cooperative action of multiple signaling pathways in regulating GLUT1 induction by TGF-β and their subsequent integration in profibrotic TGF-β signaling. Engagement of the TGF-β receptor complex activates the canonical Smad pathway, which leads to up-regulation of PDGFR ligands. Subsequent PDGFR phosphorylation promotes activation of MEK/ERK and induction of ErbB ligand expression and cognate receptor activation (, ). Activation of the MEK/ERK and mTORC2 pathways downstream of PI3K promotes up-regulation of GLUT1, whose activity is necessary for the profibrotic effects of TGF-β. The Smad-dependent pathways (PDGFR, ErbB, and GLUT1), in concert with the noncanonical TGF-β–activated signaling modules, p21-activated kinase 2 (PAK2)/cAbl and PI3K/AKT/mTOR (–, , ), all contribute to the fibrogenic program directed by TGF-β.
